Caption: A schematic diagram describing gene expression regulation during callus formation from immature and mature barley embryos. Dicamba (synthetic auxin) induces cell fate transition through the auxin signalling pathway, and more genes are included in the IME system (left) than in the IM system (right). Embryonic genes BBM, LEC1, and FUS3, shoot meristem gene WUS, and root meristem gene PLT2 displayed differential expression patterns between the two systems, resulted in the production of different types of callus. Embryonic callus (left) and non-embryonic callus (right) exhibit differential regeneration potential on shoot-inducing medium (SIM). Orange represents significantly upregulated genes, while blue represents genes that were activated slightly or remained unchanged. Epigenetic modification might be involved in regulating the expression status of regulatory genes in different explants and their responses to callus induction
Paper: Identification of regulatory factors promoting embryogenic callus formation in barley through transcriptome analysis. Jingqi Suo, et al. BMC Plant Biol. 2021;21:145. PMC7980361, F9
Pathway figure: Schematic diagram describing gene expression regulation during callus formation from immature and mature barley embryos
